EC 2.4.1.206: lactosylceramide 1,3-N-acetyl-beta-D-glucosaminyltransferase (BRENDA)
Reaction: UDP-N-acetyl-D-glucosamine + beta-D-galactosyl-(1->4)-beta-D-glucosyl-(1<->1)-ceramide = UDP + N-acetyl-beta-D-glucosaminyl-(1->3)-beta-D-galactosyl-(1->4)-beta-D-glucosyl-(1<->1)-ceramide
Class: Transferases > Glycosyltransferases > Hexosyltransferases
Synonyms: acetylglucosaminyltransferase, uridine diphosphoacetylglucosamine-lactosylceramide beta-, beta1,3 N-acetylglucosaminyltransferase GlcNAc(beta1,3)Gal(beta1,4)Glc-ceramide synthase, beta1,3-N-acetylglucosaminyltransferase-2, beta1-3-N-acetylglucosaminyltransferase, beta3Gn-T2, beta3Gn-T5, beta3GnT5, GlcNAc transferase, LA2 synthase, LacCer(beta1,3)N-acetylglucosaminyltransferase, lactosylceramide beta-acetylglucosaminyltransferase, lactosylceramide: N-acetylglucosaminyltransferase, lactosylceramide:N-acetylglucosaminyltransferase, lactotriaosylceramide synthase, Lc2Cer-Glc-NAc-Tr, Lc3 synthase, Lc3 synthase/bGn-T5, UDP-GlcNAc:lactosylceramide beta1,3-N-acetylglucosaminyltransferase, uridine diphosphoacetylglucosamine-lactosylceramide beta-acetylglucosaminyltransferase
KEGG pathways: Glycosphingolipid biosynthesis - lacto and neolacto series
MetaCyc pathways: lacto-series glycosphingolipids biosynthesis; neolacto-series glycosphingolipids biosynthesis

Protein in Homo sapiens: studied in [Gottfries 1991, Holmes 1987, Seko 2008]; B3GNT5 (Q9BYG0) [Togayachi 2001, Henion 2001]; patients with chronic Helicobacter pylori infection [Marcos 2008]
Natural substrates and products in Homo sapiens: UDP-N-acetyl-D-glucosamine + lactosylceramide -> UDP + N-acetyl-D-glucosaminyl-1,3-beta-D-galactosyl-1,4-beta-D-glucosylceramide (ganglioside metabolism and pattern) [Gottfries 1991]; UDP-N-acetyl-D-glucosamine + lactosylceramide -> UDP + N-acetyl-D-glucosaminyl-1,3-beta-D-galactosyl-1,4-beta-D-glucosylceramide (biosynthetic pathway of lactoseries and ganglioseries) [Gottfries 1991]; UDP-N-acetyl-D-glucosamine + lactosylceramide -> UDP + N-acetyl-D-glucosaminyl-1,3-beta-D-galactosyl-1,4-beta-D-glucosylceramide (may play a key role in regulating the level of various types of lactoseries tumor-associated antigens with the lacto type 1 or 2 chain) [Holmes 1987]; beta3Gn-T2 associates with beta3Gn-T8 in vivo [Seko 2008]
Substrates and products in Homo sapiens: UDP-N-acetyl-D-glucosamine + D-galactosyl-1,4-beta-D-glucosylceramide -> UDP + N-acetyl-D-glucosaminyl-1,3-beta-D-galactosyl-1,4-beta-D-glucosylceramide (i.e. lactosylceramide) [Gottfries 1991, Holmes 1987, Togayachi 2001]; UDP-N-acetyl-D-glucosamine + D-galactosyl-1,4-beta-D-glucosylceramide -> UDP + N-acetyl-D-glucosaminyl-1,3-beta-D-galactosyl-1,4-beta-D-glucosylceramide (acceptor substrate is fluorescently labeled with 2-aminobenzamid or 2-pyridylamine) [Togayachi 2001]; UDP-N-acetyl-D-glucosamine + D-galactosyl-1,4-beta-N-acetyl-D-glucosaminyl-1,3-beta-D-galactosyl-1,4-beta-D-glucosylceramide -> UDP + N-acetyl-D-glucosaminyl-1,3-beta-D-galactosyl-1,4-beta-N-acetyl-D-glucosaminyl-1,3-beta-D-galactosyl-1,4-beta-D-glucosylceramide (acceptor substrate is fluorescently labeled with 2-aminobenzamid or 2-pyridylamine) [Togayachi 2001]; UDP-N-acetyl-D-glucosamine + D-galactosyl-1,3-beta-N-acetyl-D-galactosaminyl-1,4-beta-(sialyl-alpha-2,3)-D-galactosyl-1,4-beta-D-glucosylceramide -> UDP + N-acetyl-D-glucosaminyl-1,3-beta-D-galactosyl-1,3-beta-N-acetyl-D-galactosaminyl-1,4-beta-(sialyl-alpha-2,3)-D-galactosyl-1,4-beta-D-glucosylceramide [Henion 2001]; UDP-N-acetyl-D-glucosamine + D-galactosyl-1,4-beta-D-glucosylceramide -> UDP + N-acetyl-D-glucosaminyl-1,3-beta-D-galactosyl-1,4-beta-D-glucosylceramide (best substrate) [Henion 2001]; UDP-N-acetyl-D-glucosamine + D-galactosyl-1,4-beta-D-glucosylceramide -> UDP + N-acetyl-D-glucosaminyl-1,3-beta-D-galactosyl-1,4-beta-D-glucosylceramide (acceptor substrate specificity, overview) [Henion 2001]; UDP-N-acetyl-D-glucosamine + D-galactosyl-1,4-beta-N-acetyl-D-galactosaminyl-1,3-beta-(sialyl-alpha-2,8-sialyl-alpha-2,3)-D-galactosyl-1,4-beta-D-glucosylceramide -> UDP + N-acetyl-D-glucosaminyl-1,3-beta-D-galactosyl-1,4-beta-N-acetyl-D-galactosaminyl-1,3-beta-(sialyl-alpha-2,8-sialyl-alpha-2,3)-D-galactosyl-1,4-beta-D-glucosylceramide [Henion 2001]; UDP-N-acetyl-D-glucosamine + D-galactosyl-1,4-beta-N-acetyl-D-galactosaminyl-1,3-beta-D-galactosyl-1,4-beta-D-glucosylceramide -> UDP + N-acetyl-D-glucosaminyl-1,3-beta-D-galactosyl-1,4-beta-N-acetyl-D-galactosaminyl-1,3-beta-D-galactosyl-1,4-beta-D-glucosylceramide [Henion 2001]; UDP-N-acetyl-D-glucosamine + D-galactosyl-1,4-beta-N-acetyl-D-glucosaminyl-1,3-beta-D-galactosyl-1,4-beta-D-glucosylceramide -> UDP + N-acetyl-D-glucosaminyl-1,3-beta-D-galactosyl-1,4-beta-N-acetyl-D-glucosaminyl-1,3-beta-D-galactosyl-1,4-beta-D-glucosylceramide [Henion 2001]
Substrates and products in Homo sapiens: UDP-N-acetyl-D-glucosamine + beta-D-galactosyl-(1-4)-beta-D-glucosyl-(1-1)-ceramide -> UDP + N-acetyl-beta-D-glucosaminyl-(1->3)-beta-D-galactosyl-(1->4)-beta-D-glucosyl-(1<->1)-ceramide [Marcos 2008]; UDP-N-acetyl-D-glucosamine + Galbeta(1->4)GlcNAcbeta1->2(Galbeta1->4GlcNAcbeta1->4)Manbeta1->3[Galbeta1->4GlcNAcbeta1->2(Galbeta1->4GlcNAcbeta1->6)Manbeta1->6]Manbeta1->4GlcNAc -> ? [Seko 2008]
Activators (+) in Homo sapiens: retinoic acid (up-regulation of enzyme expression) [Togayachi 2001]; beta3Gn-T8 (beta3Gn-T2 is activated by beta3Gn-T8) [Seko 2008]
Inhibitors (-) in Homo sapiens: 12-O-tetradecanoylphorbol-13-acetate (down-regulation of enzyme expression) [Togayachi 2001]
KM in Homo sapiens: 0.42 mM for Galbeta(1->4)GlcNAcbeta1->2(Galbeta1->4GlcNAcbeta1->4)Manbeta1->3[Galbeta1->4GlcNAcbeta1->2(Galbeta1->4GlcNAcbeta1->6)Manbeta1->6]Manbeta1->4GlcNAc (betaGn3-T2) [Seko 2008]
Specific activity in Homo sapiens: activity in different cell lines of normal colonic mucosa and colonic adenocarcinoma [Holmes 1987]; 0.00000034 µmol/min/mg (colonic mucosa) [Holmes 1987]; 0.0000046 µmol/min/mg (colonic adenocarcinoma tissue sample) [Holmes 1987]; activity in diverse tumour cell lines, overview [Togayachi 2001]; 0.00121 µmol/min/mg (recombinant enzyme, substrate lactosylceramide) [Henion 2001]; 0.00123 µmol/min/mg (recombinant enzyme, substrate lD-galactosyl-1,4-beta-N-acetyl-D-glucosaminyl-1,3-beta-D-galactosyl-1,4-beta-D-glucosylceramide) [Henion 2001]; 0.00174 µmol/min/mg (recombinant enzyme, substrate D-galactosyl-1,4-beta-N-acetyl-D-galactosaminyl-1,3-beta-(sialyl-alpha-2,3)-D-galactosyl-1,4-beta-D-glucosylceramide) [Henion 2001]; 0.0021 µmol/min/mg (recombinant enzyme, substrate D-galactosyl-1,4-beta-N-acetyl-D-galactosaminyl-1,3-beta-(sialyl-alpha-2,8-sialyl-alpha-2,3)-D-galactosyl-1,4-beta-D-glucosylceramide) [Henion 2001]; 0.00254 µmol/min/mg (recombinant enzyme, substrate D-galactosyl-1,4-beta-N-acetyl-D-galactosaminyl-1,3-beta-D-galactosyl-1,4-beta-D-glucosylceramide) [Henion 2001]
Localisation in Homo sapiens: Golgi apparatus [Gottfries 1991]
Source tissue in Homo sapiens: brain [Gottfries 1991, Henion 2001]; medulloblastoma cell line (Daoy and D341 Med, cultured both in vitro and as xenografts in nude mice) [Gottfries 1991]; colonic adenocarcinoma cell [Holmes 1987, Togayachi 2001]; colonic mucosa (not epithelial cells) [Holmes 1987]; not in colonic epithelial cells [Holmes 1987]; brain (low content) [Togayachi 2001]; cerebellum [Togayachi 2001]; colon [Togayachi 2001]; hypophysis [Togayachi 2001]; liver (very low content) [Togayachi 2001]; lung [Togayachi 2001]; lymph node (low content) [Togayachi 2001]; transcript content and activity in diverse tumour cell lines, overview, nearly undetectable content in leukemic cell lines [Togayachi 2001]; placenta [Togayachi 2001]; spleen (low content) [Togayachi 2001]; testis [Togayachi 2001]; thymus (low content) [Togayachi 2001]; AGS cell [Marcos 2008]; MKN-45 cell [Marcos 2008]; HL-60 cell [Seko 2008]
pH optimum in Homo sapiens: 7.3 (assay at) [Gottfries 1991]; 7.2 (assay at) [Holmes 1987, Togayachi 2001]
Temperature optimum in Homo sapiens: 37 °C (assay at) [Gottfries 1991, Holmes 1987, Togayachi 2001]
Cloning in Homo sapiens: DNA sequence determination and analysis [Togayachi 2001]; expression in Nawalma cells, membrane-bound [Togayachi 2001]; soluble expression as FLAG-tagged protein in Spodoptera frugiperda Sf21 cells via baculovirus infection [Togayachi 2001]; DNA and amino acid sequence determination, functional expression in Spodoptera frugiperda Sf9 cells via baculovirus infection [Henion 2001]; expression in Escherichia coli, overexpression of beta3GnT5 in MNK-45 cells and AGS cells, transfection with lipofectamine [Marcos 2008]; expressed in COS-7 cells [Seko 2008]
Purification in Homo sapiens: recombinant FLAG-tagged fusion protein from Sf21 insect cells [Togayachi 2001]
Application in Homo sapiens: medicine (adhesion of Helicobacter pylori to epithelial cells is mediated by bacterial adhesins that bind carbohydrate ligands expressed by the epithelial gastric cells, bea3GnT5 transferase induction is specific to infection with highly pathogenic strains) [Marcos 2008]
Names used in Homo sapiens: beta3Gn-T5 [Togayachi 2001]; lactotriaosylceramide synthase [Togayachi 2001]; UDP-GlcNAc:lactosylceramide beta1,3-N-acetylglucosaminyltransferase [Togayachi 2001]; beta1,3 N-acetylglucosaminyltransferase GlcNAc(beta1,3)Gal(beta1,4)Glc-ceramide synthase [Henion 2001]; beta3GnT5 [Marcos 2008]; GlcNAc transferase [Marcos 2008]; beta1,3-N-acetylglucosaminyltransferase-2 [Seko 2008]; beta3Gn-T2 [Seko 2008]

Protein in Rattus norvegicus: Sprague-Dawley albino [Chou 1993, Chou 1996]; B3gnt5 (Q99NB2) (B3gnt5 (Q99NB2): not a full length clone) [Togayachi 2001]
Natural substrates and products in Rattus norvegicus: UDP-N-acetyl-D-glucosamine + lactosylceramide -> UDP + N-acetyl-D-glucosaminyl-1,3-beta-D-galactosyl-1,4-beta-D-glucosylceramide (biosynthetic pathway of lactoseries and ganglioseries) [Chou 1993]; UDP-N-acetyl-D-glucosamine + lactosylceramide -> UDP + N-acetyl-D-glucosaminyl-1,3-beta-D-galactosyl-1,4-beta-D-glucosylceramide (glycolipid biosynthesis) [Chou 1996]; essential enzyme for the expression of HNK-1 and Lewis X epitopes on glycolipids [Togayachi 2001]
Substrates and products in Rattus norvegicus: UDP-N-acetyl-D-glucosamine + D-galactosyl-1,4-beta-D-glucosylceramide -> UDP + N-acetyl-D-glucosaminyl-1,3-beta-D-galactosyl-1,4-beta-D-glucosylceramide (i.e. lactosylceramide) [Chou 1993, Chou 1996]; UDP-N-acetyl-D-glucosamine + D-galactosyl-1,4-beta-N-acetyl-D-glucosaminyl-1,3-beta-D-galactosyl-1,4-beta-D-glucosyl-phenyl-C14H29 -> UDP + N-acetyl-D-glucosaminyl-1,3-beta-D-galactosyl-1,4-beta-N-acetyl-D-glucosaminyl-1,3-beta-D-galactosyl-1,4-beta-D-glucosyl-phenyl-C14H29 (synthetic substrate, 75% specific activity compared to lactosylceramide) [Chou 1993]; UDP-N-acetyl-D-glucosamine + D-galactosyl-1,4-beta-N-acetyl-D-glucosaminyl-1,3-beta-D-galactosyl-1,4-beta-D-glucosylceramide -> UDP + N-acetyl-D-glucosaminyl-1,3-beta-D-galactosyl-1,4-beta-N-acetyl-D-glucosaminyl-1,3-beta-D-galactosyl-1,4-beta-D-glucosylceramide [Chou 1993]; UDP-N-acetyl-D-glucosamine + D-galactosyl-1,4-beta-D-glucosylceramide -> UDP + N-acetyl-D-glucosaminyl-1,3-beta-D-galactosyl-1,4-beta-D-glucosylceramide [Togayachi 2001]
Metals and ions in Rattus norvegicus: Ca2+ (78% activity compared to Mn2+) [Chou 1993]; Cu2+ (4% activity compared to Mn2+) [Chou 1993]; Hg2+ (4% activity compared to Mn2+) [Chou 1993]; Mg2+ (40% activity compared to Mn2+) [Chou 1993]; Mn2+ (absolute requirement) [Chou 1993]; Zn2+ (11% activity compared to Mn2+) [Chou 1993]
Activators (+) in Rattus norvegicus: CHAPS (41% stimulation compared to Triton CF-54) [Chou 1993]; deoxycholate (8% stimulation compared to Triton CF-54) [Chou 1993]; octyl-beta-D-glucopyranoside (46% stimulation compared to Triton CF-54) [Chou 1993]; sodium taurocholate (25% stimulation compared to Triton CF-54) [Chou 1993]; taurodeoxycholate (11% stimulation compared to Triton CF-54) [Chou 1993]; Triton CF-54 (stimulation, maximal at 0.4%) [Chou 1993]; Triton X-100 (89% stimulation compared to Triton CF-54) [Chou 1993]; Tween 20 (38% stimulation compared to Triton CF-54) [Chou 1993]
KM in Rattus norvegicus: 0.021 mM for D-galactosyl-1,4-beta-D-glucosylceramide (cerebellum microsomes) [Chou 1993]; 0.035 mM for D-galactosyl-1,4-beta-N-acetyl-D-glucosaminyl-1,3-beta-D-galactosyl-1,4-beta-D-glucosylceramide (cerebellum microsomes) [Chou 1993]
Specific activity in Rattus norvegicus: 0.00000009 µmol/min/mg (granule cells, 14 days old) [Chou 1996]; 0.0000001 µmol/min/mg (cerebellum homogenate of 3 days old organisms) [Chou 1996]; 0.00000015 µmol/min/mg (granule cells, 3 days old) [Chou 1996]; 0.00000042 µmol/min/mg (cerebellum homogenate of 14 days old organisms) [Chou 1996]; activity during brain development [Togayachi 2001]
Localisation in Rattus norvegicus: membrane [Chou 1993]; microsome [Chou 1993]
Source tissue in Rattus norvegicus: brain [Chou 1993, Chou 1996, Togayachi 2001]; cerebellum (neonatal) [Chou 1993]; cerebral cortex (fetal) [Chou 1993, Togayachi 2001]; neuron [Chou 1993]; cerebellar Purkinje cell (and dendrites) [Chou 1996]; cerebellum (distinct cellular layers: Purkinje cell layer, molecular cell layer, granule cell layer + white matter) [Chou 1996]; granulocyte [Chou 1996]; cerebellum [Togayachi 2001]; cerebral cortex (not adult) [Togayachi 2001]; enzyme levels in brain regions during pre- and postnatal brain development [Togayachi 2001]
pH optimum in Rattus norvegicus: 7 [Chou 1993]
pH range in Rattus norvegicus: 6.8-7.4 (cacodylate buffer) [Chou 1993]
Temperature optimum in Rattus norvegicus: 37 °C (assay at) [Chou 1993]
Cloning in Rattus norvegicus: partial sequence, not a full length clone, DNA sequence determination [Togayachi 2001]
Names used in Rattus norvegicus: lactosylceramide: N-acetylglucosaminyltransferase [Chou 1996]; beta3Gn-T5 [Togayachi 2001]; lactotriaosylceramide synthase [Togayachi 2001]; UDP-GlcNAc:lactosylceramide beta1,3-N-acetylglucosaminyltransferase [Togayachi 2001]

Protein in Mus musculus: enzyme-deficient mutant and normal littermate mice [Chou 1996]; B3gnt5 (Q8BGY6) [Henion 2001]; studied in [Chou 2003]; gene B3gnt5 [Kuan 2010]
Natural substrates and products in Mus musculus: UDP-N-acetyl-D-glucosamine + lactosylceramide -> UDP + N-acetyl-D-glucosaminyl-1,3-beta-D-galactosyl-1,4-beta-D-glucosylceramide (glycolipid biosynthesis) [Chou 1996]; the enzyme synthesizes the key intermediate lactosyltriosylceramide for lacto- and neolactoglycolipids. The large increase in the activity of Lc3 synthase appears to regulate the levels of other neolacto glycolipids, such as Lc3cer, nLc4Cer, nLc6Cer, disialosyl-nLc4Cer and Le(x)-glycolipids [Chou 2003]; Lc3 synthase utilizes a variety of galactose-terminated glycolipids as acceptors by establishing a glycosidic bond in the beta-1,3-linkage to GlcNaAc to extend the lacto- and neolacto-series gangliosides [Kuan 2010]
Substrates and products in Mus musculus: UDP-N-acetyl-D-glucosamine + D-galactosyl-1,4-beta-D-glucosylceramide -> UDP + N-acetyl-D-glucosaminyl-1,3-beta-D-galactosyl-1,4-beta-D-glucosylceramide (i.e. lactosylceramide) [Chou 1996]; UDP-N-acetyl-D-glucosamine + D-galactosyl-1,3-beta-N-acetyl-D-galactosaminyl-1,4-beta-(sialyl-alpha-2,3)-D-galactosyl-1,4-beta-D-glucosylceramide -> UDP + N-acetyl-D-glucosaminyl-1,3-beta-D-galactosyl-1,3-beta-N-acetyl-D-galactosaminyl-1,4-beta-(sialyl-alpha-2,3)-D-galactosyl-1,4-beta-D-glucosylceramide [Henion 2001]; UDP-N-acetyl-D-glucosamine + D-galactosyl-1,4-beta-D-glucosylceramide -> UDP + N-acetyl-D-glucosaminyl-1,3-beta-D-galactosyl-1,4-beta-D-glucosylceramide (best substrate) [Henion 2001]; UDP-N-acetyl-D-glucosamine + D-galactosyl-1,4-beta-D-glucosylceramide -> UDP + N-acetyl-D-glucosaminyl-1,3-beta-D-galactosyl-1,4-beta-D-glucosylceramide (acceptor substrate specificity, overview) [Henion 2001]; UDP-N-acetyl-D-glucosamine + D-galactosyl-1,4-beta-N-acetyl-D-galactosaminyl-1,3-beta-(sialyl-alpha-2,8-sialyl-alpha-2,3)-D-galactosyl-1,4-beta-D-glucosylceramide -> UDP + N-acetyl-D-glucosaminyl-1,3-beta-D-galactosyl-1,4-beta-N-acetyl-D-galactosaminyl-1,3-beta-(sialyl-alpha-2,8-sialyl-alpha-2,3)-D-galactosyl-1,4-beta-D-glucosylceramide [Henion 2001]; UDP-N-acetyl-D-glucosamine + D-galactosyl-1,4-beta-N-acetyl-D-galactosaminyl-1,3-beta-D-galactosyl-1,4-beta-D-glucosylceramide -> UDP + N-acetyl-D-glucosaminyl-1,3-beta-D-galactosyl-1,4-beta-N-acetyl-D-galactosaminyl-1,3-beta-D-galactosyl-1,4-beta-D-glucosylceramide [Henion 2001]; UDP-N-acetyl-D-glucosamine + D-galactosyl-1,4-beta-N-acetyl-D-glucosaminyl-1,3-beta-D-galactosyl-1,4-beta-D-glucosylceramide -> UDP + N-acetyl-D-glucosaminyl-1,3-beta-D-galactosyl-1,4-beta-N-acetyl-D-glucosaminyl-1,3-beta-D-galactosyl-1,4-beta-D-glucosylceramide [Henion 2001]
Specific activity in Mus musculus: 0.00121 µmol/min/mg (recombinant enzyme, substrate lactosylceramide) [Henion 2001]; 0.00123 µmol/min/mg (recombinant enzyme, substrate lD-galactosyl-1,4-beta-N-acetyl-D-glucosaminyl-1,3-beta-D-galactosyl-1,4-beta-D-glucosylceramide) [Henion 2001]; 0.00174 µmol/min/mg (recombinant enzyme, substrate D-galactosyl-1,4-beta-N-acetyl-D-galactosaminyl-1,3-beta-(sialyl-alpha-2,3)-D-galactosyl-1,4-beta-D-glucosylceramide) [Henion 2001]; 0.0021 µmol/min/mg (recombinant enzyme, substrate D-galactosyl-1,4-beta-N-acetyl-D-galactosaminyl-1,3-beta-(sialyl-alpha-2,8-sialyl-alpha-2,3)-D-galactosyl-1,4-beta-D-glucosylceramide) [Henion 2001]; 0.00254 µmol/min/mg (recombinant enzyme, substrate D-galactosyl-1,4-beta-N-acetyl-D-galactosaminyl-1,3-beta-D-galactosyl-1,4-beta-D-glucosylceramide) [Henion 2001]
Function in Mus musculus: evolution (Lc3 synthase is a member of the beta-1,3-N-glycosyltransferase superfamily) [Kuan 2010]; malfunction (multiple phenotypic changes in mice after knockout of the B3gnt5 gene, encoding Lc3 synthase, detailed overview. B3gnt5 gene knockout mutant mice appear normal in the embryonic stage and, if they survive delivery, remain normal during early life, but about 9% develop early-stage growth retardation, 11% die postnatally in less than 2 months, and adults tend to die in 5-15 months, demonstrating splenomegaly and notably enlarged lymph nodes. Without lacto-neolacto series gangliosides, both homozygous and heterozygous mice gradually display fur loss or obesity, and breeding mice demonstrate reproductive defects. B3gnt5 gene knockout disrupts the functional integrity of B cells with a decrease in B-cell numbers in the spleen, germinal center disappearance, and less efficiency to proliferate in hybridoma fusion) [Kuan 2010]; metabolism (Lc3 synthase acts within the gangliosynthesis pathways, overview) [Kuan 2010]; physiological function (Lc3 synthase is a key enzyme in lacto-neolacto ganglioside synthesis, it exhibits strong activity in transferring GlcNAc to the lactosylceramide for lacto-neolacto-chain ganglioside biosynthesis, regulated during embryonic development, especially during brain morphogenesis) [Kuan 2010]
Localisation in Mus musculus: membrane [Henion 2001]
Source tissue in Mus musculus: brain [Chou 1996]; cerebellum [Chou 1996, Kuan 2010]; B-lymphocyte (splenic) [Henion 2001]; brain (low content) [Henion 2001]; brain (expression during embryonic brain development) [Henion 2001]; cerebellar Purkinje cell [Henion 2001]; cerebellum (distinct cellular layers: Purkinje cell layer, molecular cell layer, granule cell layer + white matter) [Henion 2001]; embryo (expression during mouse development) [Henion 2001]; lung (low content) [Henion 2001]; placenta [Henion 2001, Kuan 2010]; spleen [Henion 2001, Kuan 2010]; thymus (low content) [Henion 2001]; P-19 cell [Chou 2003]; embryo (E17 fetus, both head and body show strong expression of Lc3 synthase in wild-type (Wt/Wt) and heterozygous (Wt/KO) mice) [Kuan 2010]
Variants in Mus musculus: generation of Lc3 synthase gene B3gnt5-deficient knockout mice, phenotypes, overview [Kuan 2010]
Cloning in Mus musculus: DNA sequence determination, functional expression in Spodoptera frugiperda Sf9 cells via baculovirus infection [Henion 2001]; gene B3gnt5, chromosome 16 B1 [Kuan 2010]
Names used in Mus musculus: lactosylceramide: N-acetylglucosaminyltransferase [Chou 1996]; beta1,3 N-acetylglucosaminyltransferase GlcNAc(beta1,3)Gal(beta1,4)Glc-ceramide synthase [Henion 2001]; lactosylceramide:N-acetylglucosaminyltransferase [Chou 2003]; Lc2Cer-Glc-NAc-Tr [Chou 2003]; Lc3 synthase [Chou 2003, Kuan 2010]

Protein in Xenopus sp.: studied in [Rossi 1999]
Natural substrates and products in Xenopus sp.: UDP-N-acetyl-D-glucosamine + lactosylceramide -> UDP + N-acetyl-D-glucosaminyl-1,3-beta-D-galactosyl-1,4-beta-D-glucosylceramide (enzyme is active at the branching point of lactosylceramide metabolism, directs lactosylceramide into the glycolipids of the lacto-series) [Rossi 1999]; UDP-N-acetyl-D-glucosamine + lactosylceramide -> UDP + N-acetyl-D-glucosaminyl-1,3-beta-D-galactosyl-1,4-beta-D-glucosylceramide (glycolipid biosynthesis) [Rossi 1999]
Substrates and products in Xenopus sp.: UDP-N-acetyl-D-glucosamine + D-galactosyl-1,4-beta-D-glucosylceramide -> UDP + N-acetyl-D-glucosaminyl-1,3-beta-D-galactosyl-1,4-beta-D-glucosylceramide (i.e. lactosylceramide) [Rossi 1999]
Metals and ions in Xenopus sp.: Mn2+ [Rossi 1999]
Activators (+) in Xenopus sp.: retinoic acid (activates enzyme activity, leads to developmental malformations of the embryos) [Rossi 1999]; Triton CF-54 [Rossi 1999]
Specific activity in Xenopus sp.: 0.00000065 µmol/min/mg (embryo) [Rossi 1999]
Source tissue in Xenopus sp.: brain [Rossi 1999]; embryo [Rossi 1999]; retinoic acid activates the enzyme and leads to developmental malformations of the embryos, overview [Rossi 1999]
pH optimum in Xenopus sp.: 7.6 (assay at) [Rossi 1999]
Temperature optimum in Xenopus sp.: 37 °C (assay at) [Rossi 1999]
Names used in Xenopus sp.: LacCer(beta1,3)N-acetylglucosaminyltransferase [Rossi 1999]

Protein in Danio rerio: b3gnt5a (Q7T3S5) [Cao 2003]
Natural substrates and products in Danio rerio: the enzyme is expressed in two distinct phases during the zebrafish embryogenesis. The early phase extends from late blastulation to the completion of epiboly, during which the expression occurs in the superficial layer of the embryos. The second phase of expression starts during mid-segmentation and persists until day 3, during which the expression occurs prominently in the developing lens. Hedgehog signaling is required for the Lc3 synthase expression in embryonic lens [Cao 2003]
Source tissue in Danio rerio: embryo (the enzyme is expressed in two distinct phases during the zebrafish embryogenesis. The early phase extends from late blastulation to the completion of epiboly, during which the expression occurs in the superficial layer of the embryos. The second phase of expression starts during mid-segmentation and persists until day 3, during which the expression occurs prominently in the developing lens) [Cao 2003]; lens (the enzyme is expressedin two distinct phases during the zebrafish embryogenesis. The early phase extends from late blastulation to the completion of epiboly, during which the expression occurs in the superficial layer of the embryos. The second phase of expression starts during mid-segmentation and persists until day 3, during which the expression occurs prominently in the developing lens. Hedgehog signaling is required for the Lc3 synthase expression in embryonic lens) [Cao 2003]
Names used in Danio rerio: Lc3 synthase/bGn-T5 [Cao 2003]

Protein in Mus musculus C57BL/6: gene B3gnt5 [Kuan 2010]
Natural substrates and products in Mus musculus C57BL/6: Lc3 synthase utilizes a variety of galactose-terminated glycolipids as acceptors by establishing a glycosidic bond in the beta-1,3-linkage to GlcNaAc to extend the lacto- and neolacto-series gangliosides [Kuan 2010]

Protein in no activity in Spodoptera frugiperda: Sf9 cells [Henion 2001]

References:
[Gottfries 1991] Gottfries, J.; Percy, A.K.; Mansson, J.E.; Fredman, P.; Wikstrand, C.J.; Friedman, H.S.; Bigner, D.D.; Svennerholm, L. Glycolipids and glycosyltransferases in permanent cell lines established from human medulloblastomas (1991), Biochim. Biophys. Acta, 1081, 253-261.
[Holmes 1987] Holmes, E.H.; Hakomori, S.i.; Ostrander, G.K. Synthesis of type 1 and 2 lacto series glycolipid antigens in human colonic adenocarcinoma and derived cell lines is due to activation of a normally unexpressed beta 1-3N-acetylglucosaminyltransferase (1987), J. Biol. Chem., 262, 15649-15658.
[Chou 1993] Chou, D.K.H.; Jungalwala, F.B. N-acetylglucosaminyltransferase regulates the expression of neolactoglycolipids including sulfoglucuronylglycolipids in the developing nervous system (1993), J. Biol. Chem., 268, 21727-21733.
[Rossi 1999] Rossi, F.; Gornati, R.; Rizzo, A.M.; Venturini, L.; Bernadini, G.; Berra, B. Glycolipid glycosyltransferase activities during early development of Xenopus: effect of retinoic acid (1999), Cell Biol. Int., 23, 91-95.
[Chou 1996] Chou, D.K.H.; Jungalwala, F.B. N-acetylglucosaminyl Transferase regulates the expression of sulfoglucuronyl glycolipids in specific cell types in cerebellum during development (1996), J. Biol. Chem., 271, 28868-28874.
[Togayachi 2001] Togayachi, A.; Akashima, T.; Ookubo, R.; Kudo, T.; Nishihara, S.; Iwasaki, H.; Natsume, A.; Mio, H.; Inokuchi, J.i.; Irimura, T.; Sasaki, K.; Narimatsu, H. Molecular cloning and characterization of UDP-GlcNAc:lactosylceramide beta1,3-N-acetylglucosaminyltransferase (beta3Gn-T5), an essential enzyme for the expression of HNK-1 and lewis X epitopes on glycolipids (2001), J. Biol. Chem., 276, 22032-22040.
[Henion 2001] Henion, T.R.; Zhou, D.; Wolfer, D.P.; Jungalwala, F.B.; Hennet, T. Cloning of a mouse beta1,3 N-acetylglucosaminyltransferase GlcNAc(beta1,3)Gal(beta1,4)Glc-ceramide synthase gene encoding the key regulator of lacto-series glycolipid biosynthesis (2001), J. Biol. Chem., 276, 30261-30269.
[Cao 2003] Cao, Y.; Zhao, J.; Wang, Y.; Meng, A. Expression of zebrafish Lc3 synthase gene in embryonic lens requires Hedgehog signaling (2003), Dev. Dyn., 228, 308-312.
[Chou 2003] Chou, D.K.H.; Henion, T.R.; Jungalwala, F.B. Regulation of expression of sulfoglucuronyl carbohydrate (HNK-1), amphoterin and RAGE in retinoic acid-differentiated P19 embryonal carcinoma cells (2003), J. Neurochem., 86, 917-931.
[Marcos 2008] Marcos, N.T.; Magalhaes, A.; Ferreira, B.; Oliveira, M.J.; Carvalho, A.S.; Mendes, N.; Gilmartin, T.; Head, S.R.; Figueiredo, C.; David, L.; Santos-Silva, F.; Reis, C.A. Helicobacter pylori induces beta 3GnT5 in human gastric cell lines, modulating expression of the SabA ligand sialyl-Lewis x (2008), J. Clin. Invest., 118, 2325-2336.
[Seko 2008] Seko, A.; Yamashita, K. Activation of beta1,3-N-acetylglucosaminyltransferase-2 (beta3Gn-T2) by beta3Gn-T8: Possible involvement of beta3Gn-T8 in increasing poly-N-acetyllactosamine chains in differentiated HL-60 cells (2008), J. Biol. Chem., 283, 33094-33100.
[Kuan 2010] Kuan, C.T.; Chang, J.; Mansson, J.E.; Li, J.; Pegram, C.; Fredman, P.; McLendon, R.E.; Bigner, D.D. Multiple phenotypic changes in mice after knockout of the B3gnt5 gene, encoding Lc3 synthase - a key enzyme in lacto-neolacto ganglioside synthesis (2010), BMC Dev. Biol., 10, 114.